MNXR153623: 5 Formyltetrahydrofolate10 Formyltetrahydrofolate isomerase

Reaction: (6S)-5-formyl-5,6,7,8-tetrahydrofolate + ATP + H2O = (6R)-10-formyltetrahydrofolate + H(+) + ADP + phosphate
Mass and charge balanced.
Compounds:
- (6S)-5-formyl-5,6,7,8-tetrahydrofolate (MNXM1091982; chebi:57457), C20H21N7O7, charge -2, SMILES NC1=NC2=C(C(=O)N1)N(C=O)[C@@H](CNC1=CC=C(C(=O)N[C@@H](CCC(=O)[O-])C(=O)[O-])C=C1)CN2
- ATP (MNXM3; chebi:30616), C10H12N5O13P3, charge -4, SMILES NC1=NC=NC2=C1N=CN2[C@@H]1O[C@H](COP(=O)([O-])OP(=O)([O-])OP(=O)([O-])[O-])[C@@H](O)[C@H]1O
- H2O (WATER; mnx:WATER), H2O, charge 0, SMILES [H]O[H]
- (6R)-10-formyltetrahydrofolate (MNXM1102376; chebi:195366), C20H21N7O7, charge -2, SMILES NC1=NC2=C(N[C@@H](CN(C=O)C3=CC=C(C(=O)N[C@@H](CCC(=O)[O-])C(=O)[O-])C=C3)CN2)C(=O)N1
- H(+) (MNXM1; mnx:PROTON), H, charge 1, SMILES [H+]
- ADP (MNXM40333; chebi:456216), C10H12N5O10P2, charge -3, SMILES NC1=NC=NC2=C1N=CN2[C@@H]1O[C@H](COP(=O)([O-])OP(=O)([O-])[O-])[C@@H](O)[C@H]1O
- phosphate (MNXM9; chebi:43474), HO4P, charge -2, SMILES [H]OP(=O)([O-])[O-]

The same reaction in each source database:
- BiGG FTHFI (5 Formyltetrahydrofolate10 Formyltetrahydrofolate isomerase): 10-Formyltetrahydrofolate + ADP C10H12N5O10P2 + H+ + Phosphate = 5-Formyltetrahydrofolate + ATP C10H12N5O13P3 + H2O H2O
- BiGG FTHFI_1 (FTHFI): 10-Formyltetrahydrofolate + ADP C10H12N5O10P2 + Phosphate = 5-Formyltetrahydrofolate + ATP C10H12N5O13P3 + H2O H2O
- ModelSEED rxn01209 (5-Formyltetrahydrofolate:10-Formyltetrahydrofolate isomerase; FTHFI): ADP + Phosphate + H+ + 10-Formyltetrahydrofolate = H2O + ATP + 5-Formyltetrahydrofolate
